Curated chemical-gene interactions, Comparative Toxicogenomics Database
Organism: Canis lupus familiaris

The compound results in increased activity of protein:
- TRPM8 (PMID 16386244)

Interactions in context:
- [the compound results in increased activity of TRPM8 protein] which results in increased transport of Calcium (PMID 16386244)
- N-(4-tert-butylphenyl)-4-(3-chloropyridin-2-yl)tetrahydropyrazine-1(2H)-carboxamide inhibits the reaction [[the compound results in increased activity of TRPM8 protein] which results in increased transport of Calcium] (PMID 16386244)

Compound: mustard oil (MeSH C027793)
